References for The Lysyl Phosphatidylglycerol Synthase/Flippase (MprF) Family (TC 4.H.1)
============================================================

Ernst, C.M. and A. Peschel. (2011). Broad-spectrum antimicrobial peptide resistance by MprF-mediated aminoacylation and flipping of phospholipids. Mol. Microbiol. 80: 290-299.
Ernst, C.M., C.J. Slavetinsky, S. Kuhn, J.N. Hauser, M. Nega, N.N. Mishra, C. Gekeler, A.S. Bayer, and A. Peschel. (2018). Gain-of-Function Mutations in the Phospholipid Flippase MprF Confer Specific Daptomycin Resistance. MBio 9:.
Ernst, C.M., S. Kuhn, C.J. Slavetinsky, B. Krismer, S. Heilbronner, C. Gekeler, D. Kraus, S. Wagner, and A. Peschel. (2015). The lipid-modifying multiple peptide resistance factor is an oligomer consisting of distinct interacting synthase and flippase subunits. MBio 6:.
Hebecker, S., J. Krausze, T. Hasenkampf, J. Schneider, M. Groenewold, J. Reichelt, D. Jahn, D.W. Heinz, and J. Moser. (2015). Structures of two bacterial resistance factors mediating tRNA-dependent aminoacylation of phosphatidylglycerol with lysine or alanine. Proc. Natl. Acad. Sci. USA 112: 10691-10696.
Helmstetter, F., P. Arnold, B. Höger, L.M. Petersen, and E. Beitz. (2019). Formate-nitrite transporters carrying nonprotonatable amide amino acids instead of a central histidine maintain pH-dependent transport. J. Biol. Chem. 294: 623-631.
Kristian, S.A., M. Dürr, J.A. Van Strijp, B. Neumeister, and A. Peschel. (2003). MprF-mediated lysinylation of phospholipids in Staphylococcus aureus leads to protection against oxygen-independent neutrophil killing. Infect. Immun. 71: 546-549.
Motzik, A., H. Nechushtan, S.Y. Foo, and E. Razin. (2013). Non-canonical roles of lysyl-tRNA synthetase in health and disease. Trends Mol Med 19: 726-731.
Peschel, A., R.W. Jack, M. Otto, L.V. Collins, P. Staubitz, G. Nicholson, H. Kalbacher, W.F. Nieuwenhuizen, G. Jung, A. Tarkowski, K.P. van Kessel, and J.A. van Strijp. (2001). Staphylococcus aureus resistance to human defensins and evasion of neutrophil killing via the novel virulence factor MprF is based on modification of membrane lipids with l-lysine. J Exp Med 193: 1067-1076.
Slavetinsky, C.J., A. Peschel, and C.M. Ernst. (2012). Alanyl-phosphatidylglycerol and lysyl-phosphatidylglycerol are translocated by the same MprF flippases and have similar capacities to protect against the antibiotic daptomycin in Staphylococcus aureus. Antimicrob. Agents Chemother. 56: 3492-3497.